MNXR186694: CO-methylating acetyl-CoA synthase

Reaction: acetyl-CoA (MNXM1104266) + a [Co(I) methanol-specific corrinoid protein] (MNXM12292) = carbon monoxide(1+) (MNXM726638) + CoA (MNXM727276) + a [methyl-Co(III) corrinoid Fe-S protein] (MNXM8875)
Not balanced or not checked.
Compounds:
- acetyl-CoA (MNXM1104266; chebi:57288), C23H34N7O17P3S, charge -4, SMILES CC(=O)SCCNC(=O)CCNC(=O)[C@H](O)C(C)(C)COP(=O)([O-])OP(=O)([O-])OC[C@H]1O[C@@H](N2C=NC3=C2N=CN=C3N)[C@H](O)[C@@H]1OP(=O)([O-])[O-]
- a [Co(I) methanol-specific corrinoid protein] (MNXM12292; metacycM:MTAC), C54H79CoN14O9*2, charge 0, SMILES [*]N[C@@H](CC1=CNC=[N+]1[Co-4]123N4C5=C(C)C6=[N+]1C(=CC1=[N+]2C(=C(C)C2=[N+]3[C@@](C)([C@H]4[C@H](CC(N)=O)[C@@]5(C)CCC(=O)NC[C@@H](C)O)[C@@](C)(CC(N)=O)[C@@H]2CCC(N)=O)[C@@](C)(CC(N)=O)[C@@H]1CCC(N)=O)C(C)(C)[C@@H]6CCC(N)=O)C([*])=O
- carbon monoxide(1+) (MNXM726638; chebi:58072), CHO, charge 1, SMILES [H]C#[O+]
- CoA (MNXM727276; chebi:57287), C21H32N7O16P3S, charge -4, SMILES CC(C)(COP(=O)([O-])OP(=O)([O-])OC[C@H]1O[C@@H](N2C=NC3=C2N=CN=C3N)[C@H](O)[C@@H]1OP(=O)([O-])[O-])[C@@H](O)C(=O)NCCC(=O)NCCS
- a [methyl-Co(III) corrinoid Fe-S protein] (MNXM8875; metacycM:Methylated-corrinoid-Fe-S-Proteins), C68H98CoN16O16P*2, charge 2, SMILES [*]N[C@@H](CC1=CNC=[NH+]1)C([*])=O.COC1=CC=C2C(=C1)[NH+]=CN2[C@H]1O[C@H](CO)[C@@H](OP(=O)([O-])O[C@H](C)CNC(=O)CC[C@@]2(C)C3=C(C)C4=[N+]5C(=CC6=[N+]7C(=C(C)C8=[N+]9[C@@](C)([C@@H]([C@@H]2CC(N)=O)N3[Co-2]579C)[C@@](C)(CC(N)=O)[C@@H]8CCC(N)=O)[C@@](C)(CC(N)=O)[C@@H]6CCC(N)=O)C(C)(C)[C@@H]4CCC(N)=O)[C@H]1O
EC numbers: 2.3.1.169 (CO-methylating acetyl-CoA synthase)

The same reaction in each source database:
- ModelSEED rxn46111: Acetyl-CoA + 2 H+ + MTAC = CoA + CO + Methylated-corrinoid-Fe-S-Proteins
